GPRC5A
Class: G protein-coupled receptor
Family: Class C Orphans
Genes: human GPRC5A; mouse Gprc5a; rat Gprc5a

Ligands:
lymphocyte antigen 86 [LY86] (agonist; pKd 7.2; human; PMID 42302104)